Organism: Homo sapiens
Source: PhosphoSitePlus regulatory sites

Modified sites with a known effect (1):
- S743 phosphorylation: PHMRRSNsSGNLHMA | function: enzymatic activity, inhibited | PMID 12660173

Protein: TLK1 (tousled like kinase 1)
Protein type: EC 2.7.11.1; KINASE; Kinase, protein; Protein kinase, Other; Protein kinase, Ser/Thr (non-receptor)
UniProt: Q9UKI8
